MNXR131383: reaction in the MetaNetX namespace

Reaction: Tryptamine 5'-adenosine phosphoramidate (MNXM169347) + H2O (WATER) = AMP (MNXM728294) + tryptamine (MNXM806)
Not balanced or not checked.
Compounds:
- Tryptamine 5'-adenosine phosphoramidate (MNXM169347; sabiorkM:27797)
- H2O (WATER; mnx:WATER), H2O, charge 0, SMILES [H]O[H]
- AMP (MNXM728294; chebi:456215), C10H12N5O7P, charge -2, SMILES NC1=NC=NC2=C1N=CN2[C@@H]1O[C@H](COP(=O)([O-])[O-])[C@@H](O)[C@H]1O
- tryptamine (MNXM806; chebi:57887), C10H13N2, charge 1, SMILES [NH3+]CCC1=CNC2=CC=CC=C12
EC numbers: 3

The same reaction in each source database:
- SABIO-RK 12578: H2O + Tryptamine 5'-adenosine phosphoramidate = AMP + Tryptamine
